Reaction: acetyl-CoA (MNXM1104266) + Acetyl-S-(11-methoxymethyl)pantetheine (MNXM166864) = Acetoacetyl-S-(11-methoxymethyl)pantetheine (MNXM166852) + CoA (MNXM727276)
Not balanced or not checked.
Compounds:
- acetyl-CoA (MNXM1104266; chebi:57288), C23H34N7O17P3S, charge -4, SMILES CC(=O)SCCNC(=O)CCNC(=O)[C@H](O)C(C)(C)COP(=O)([O-])OP(=O)([O-])OC[C@H]1O[C@@H](N2C=NC3=C2N=CN=C3N)[C@H](O)[C@@H]1OP(=O)([O-])[O-]
- Acetyl-S-(11-methoxymethyl)pantetheine (MNXM166864; sabiorkM:25878)
- Acetoacetyl-S-(11-methoxymethyl)pantetheine (MNXM166852; sabiorkM:25912)
- CoA (MNXM727276; chebi:57287), C21H32N7O16P3S, charge -4, SMILES CC(C)(COP(=O)([O-])OP(=O)([O-])OC[C@H]1O[C@@H](N2C=NC3=C2N=CN=C3N)[C@H](O)[C@@H]1OP(=O)([O-])[O-])[C@@H](O)C(=O)NCCC(=O)NCCS

The same reaction in each source database:
- SABIO-RK: Coenzyme A + Acetoacetyl-S-(11-methoxymethyl)pantetheine = Acetyl-CoA + Acetyl-S-(11-methoxymethyl)pantetheine

Names: acetyl-CoA C-acetyltransferase
EC numbers: 2.3.1.9 (acetyl-CoA C-acetyltransferase)
Source identifiers: SABIO-RK 10836
MetaNetX MNXR130088
